Pathway: osmoregulated periplasmic glucan (OPG) biosynthesis
Organism: Escherichia coli O6:H1 (strain CFT073 / ATCC 700928 / UPEC)

Class: Glycan metabolism

Member: Phosphoglycerol transferase I, gene mdoB (c5438), UniProt Q8FA73, EC 2.7.8.20
  a phosphatidylglycerol + a membrane-derived-oligosaccharide D-glucose = a 1,2-diacyl-sn-glycerol + a membrane-derived-oligosaccharide 6-(glycerophospho)-D-glucose.
  Location: Cell inner membrane; Multi-pass membrane protein
  Evidence for the pathway: by sequence model
Member: Glucans biosynthesis protein C, gene mdoC (c1311), UniProt P67559, EC 2.1.-.-
  Location: Cell membrane; Multi-pass membrane protein
  Function: Necessary for the succinyl substitution of periplasmic glucans. Could catalyze the transfer of succinyl residues from the cytoplasmic side of the membrane to the nascent glucan backbones on the periplasmic side of the membrane.
  Evidence for the pathway: by sequence model
Member: Glucans biosynthesis protein D, gene mdoD (c1849), UniProt Q8CW34
  Location: Periplasm
  Function: Probably involved in the control of the structural glucose backbone of osmoregulated periplasmic glucans (OPGs).
Member: Glucans biosynthesis protein G, gene mdoG (c1313), UniProt P67555
  Location: Periplasm
  Function: Involved in the biosynthesis of osmoregulated periplasmic glucans (OPGs).
Member: Glucans biosynthesis glucosyltransferase H, gene mdoH (c1314), UniProt Q8FIS3, EC 2.4.1.-
  Location: Cell inner membrane; Multi-pass membrane protein
  Function: Involved in the biosynthesis of osmoregulated periplasmic glucans (OPGs).
  Evidence for the pathway: by sequence model
